# The Conotoxin Con-ikot-ikot/Conopressin/Conophysin/Conodipine (CCCCC) Family (TC 8.B.40)

Transporter Classification Database family. Class 8: Accessory Factors Involved in Transport; subclass 8.B: Ribosomally synthesized protein/peptide toxins/agonists that target channels and carriers. Superfamily: Conotoxin Superfamily.

The Conotoxin (Con-ikot-ikot/Conopressin/Conophysin/Conokunitzin/ConoCAP) (CCCCC) Family The precursor proteins of this family mostly consist of large conotoxins of ~ 125 aas with an N-terminal TMS. They have been named as noted in the title of the paper by Robinson and Norton 2014. Conus snail polypeptides cause excitotoxicity by blocking desensitization of AMPA receptors (Walker et al. 2009). 9.3 KDa components of the injected venom of Conus purpurascens define a new five-disulfide conotoxin framework (Möller and Marí 2011). There are many conotoxins (Sudewi et al. 2019; Zamora-Bustillos et al. 2021).